# Pseudomonic acid
KEGG compound C22213

Properties
* Formula: C26H43O9R

Reactions
* ATP + Pseudomonic acid <=> AMP + Diphosphate + Pseudomonoyl-CoA (R12495, EC 6.2.1.60)

Comment
* Generic compound in reaction hierarchy

Cross-references
* PubChem: 405226404
